Fgfr1 (MGI:MGI:95522)
Organism: Mus musculus
Type: Gene Ontology causal activity model

Annotated activities:
- Fgfr1 has SH2 domain binding; input Crkl [physical interaction: PMID 19307307]
- Fgfr1 has SH2 domain binding; input Crk [physical interaction: PMID 19307307]
- Fgfr1 has fibroblast growth factor binding [direct assay: PMID 2161540]
- Fgfr1 has fibroblast growth factor receptor activity [direct assay: PMID 2161540]
- Fgfr1 acts causally upstream of or within regulation of extrinsic apoptotic signaling pathway in absence of ligand [mutant phenotype: PMID 16207751, PMID 18191119]
- Fgfr1 acts causally upstream of or within midbrain development (results in development of future midbrain) [genetic interaction, mutant phenotype: PMID 17687036]
- Fgfr1 acts causally upstream of or within regulation of branching involved in salivary gland morphogenesis by mesenchymal-epithelial signaling [direct assay: PMID 18559345]
- Fgfr1 acts causally upstream of or within negative regulation of gene expression [genetic interaction: PMID 24259513]
- Fgfr1 acts causally upstream of or within embryonic limb morphogenesis [mutant phenotype: PMID 16207751]
- Fgfr1 acts causally upstream of or within blood vessel morphogenesis [mutant phenotype: PMID 10373225]
- Fgfr1 acts causally upstream of or within lung-associated mesenchyme development (results in development of lung) [genetic interaction: PMID 18533146]
- Fgfr1 acts causally upstream of or within midbrain development (results in development of midbrain) [mutant phenotype: PMID 17687036]
- Fgfr1 acts causally upstream of or within negative regulation of fibroblast growth factor production [genetic interaction: PMID 24259513]
- Fgfr1 acts causally upstream of or within positive regulation of parathyroid hormone secretion [genetic interaction: PMID 24259513]
- Fgfr1 acts causally upstream of or within positive regulation of MAPKKK cascade by fibroblast growth factor receptor signaling pathway [genetic interaction: PMID 18187602]
- Fgfr1 acts causally upstream of or within sensory perception of sound [mutant phenotype: PMID 15630379]
- Fgfr1 acts causally upstream of or within regulation of cell population proliferation (occurs in cochlea) [mutant phenotype: PMID 12194867]
- Fgfr1 acts causally upstream of or within inner ear morphogenesis [mutant phenotype: PMID 12194867]
- Fgfr1 acts causally upstream of or within salivary gland morphogenesis [mutant phenotype: PMID 12421715]
- Fgfr1 acts causally upstream of or within regulation of gene expression [mutant phenotype: PMID 18799682]
- Fgfr1 acts causally upstream of or within cell maturation (occurs in aorta; results in maturation of vascular associated smooth muscle cell) [mutant phenotype: PMID 10373225]
- Fgfr1 acts causally upstream of or within regulation of lateral mesodermal cell fate specification [genetic interaction: PMID 16943278]
- Fgfr1 acts causally upstream of or within organ induction [mutant phenotype: PMID 15576401]
- Fgfr1 acts causally upstream of or within branching involved in salivary gland morphogenesis [mutant phenotype: PMID 18559345]
- Fgfr1 acts causally upstream of or within lung development (results in development of right lung rudiment) [genetic interaction: PMID 16540513]
- Fgfr1 acts causally upstream of or within fibroblast growth factor receptor signaling pathway [sequence orthology: GO_REF:0000008]
- Fgfr1 acts causally upstream of or within generation of neurons [mutant phenotype: PMID 16172976]
- Fgfr1 acts causally upstream of or within fibroblast growth factor receptor signaling pathway (occurs in cardiac muscle cell; occurs in heart ventricle) [genetic interaction: PMID 15621532]
- Fgfr1 acts causally upstream of or within ear development [mutant phenotype: PMID 26234751]
- Fgfr1 acts causally upstream of or within middle ear morphogenesis [mutant phenotype: PMID 15630379]
- Fgfr1 acts causally upstream of or within positive regulation of mesenchymal cell proliferation (occurs in right lung rudiment) [genetic interaction: PMID 16540513]
- Fgfr1 acts causally upstream of or within positive regulation of mitotic cell cycle DNA replication [direct assay: PMID 2161540]
- Fgfr1 acts causally upstream of or within brain development [mutant phenotype: PMID 12682014]
- Fgfr1 acts causally upstream of or within regulation of phosphorus metabolic process [genetic interaction: PMID 24259513]
- Fgfr1 acts causally upstream of or within positive regulation of cardiac muscle cell proliferation [genetic interaction: PMID 15621532]
- Fgfr1 acts causally upstream of or within regulation of phosphate transport [genetic interaction: PMID 24259513]
- Fgfr1 acts causally upstream of or within positive regulation of neuron projection development [genetic interaction: PMID 21389209]
- Fgfr1 acts causally upstream of or within angiogenesis [genetic interaction: PMID 16778080]
- Fgfr1 acts causally upstream of or within lung development (results in development of left lung rudiment mesenchyme) [genetic interaction: PMID 16540513]
- Fgfr1 acts causally upstream of or within auditory receptor cell development [mutant phenotype: PMID 15630379]
- Fgfr1 acts causally upstream of or within positive regulation of cell population proliferation [genetic interaction, sequence orthology: GO_REF:0000008, PMID 16778080]
- Fgfr1 acts causally upstream of or within mesenchymal cell differentiation (occurs in metanephric mesenchyme; results in acquisition of features of mesenchymal stem cell) [genetic interaction: PMID 16442091]
- Fgfr1 acts causally upstream of or within positive regulation of mesenchymal cell proliferation (occurs in left lung rudiment mesenchyme) [genetic interaction: PMID 16540513]
- Fgfr1 acts causally upstream of or within in utero embryonic development [genetic interaction: PMID 17687036]
- Fgfr1 acts causally upstream of or within ureteric bud development (results in development of ureteric bud) [genetic interaction: PMID 16442091]
- Fgfr1 acts causally upstream of or within positive regulation of mesenchymal cell proliferation (occurs in palatal shelf) [mutant phenotype: PMID 18191119]
- Fgfr1 acts causally upstream of or within outer ear morphogenesis [mutant phenotype: PMID 15630379]
- Fgfr1 acts causally upstream of or within fibroblast growth factor receptor signaling pathway (occurs in heart; occurs in cardiac muscle cell) [genetic interaction: PMID 16778080]
- Fgfr1 acts causally upstream of or within paraxial mesoderm development [genetic interaction: PMID 16943278]
- Fgfr1 acts causally upstream of or within lung development (results in development of lung) [mutant phenotype: PMID 15576401]
- Fgfr1 acts causally upstream of or within chondrocyte differentiation (occurs in femur cartilage condensation; results in acquisition of features of hypertrophic chondrocyte) [genetic interaction: PMID 17544391]
- Fgfr1 acts causally upstream of or within vitamin D3 metabolic process [genetic interaction: PMID 24259513]
- Fgfr1 has protein binding; input Crkl [physical interaction: PMID 16399079]
Other statements:
- Fgfr1 (located in plasma membrane) [physical interaction: PMID 2161540]
- Fgfr1 (part of signaling receptor complex) [sequence orthology: PMID 23382219]